(1,4-Anhydro-Gal)1 (Gal)2 (L3,6-Anhydro-Gal)1 (S)1
KEGG glycan G07297

Properties:
  Mass: 710.6
  Composition: (1,4-Anhydro-Gal)1 (Gal)2 (L3,6-Anhydro-Gal)1 (S)1
